crotonobetaine (cpd08305) in ModelSEED biochemistry

formula C8H16NO, charge 1, mass 142.0; SMILES C/C=C/C(=O)C[N+](C)(C)C; InChIKey LPHLEOXDGOXACA-AATRIKPKSA-N

Synonyms: Crotono-betaine

KEGG C11458; BiGG ctbt

Formed in:
- H2O [inside] + ATP [inside] + crotonobetaine [outside] => ADP [inside] + Phosphate [inside] + H+ [inside] + crotonobetaine [inside] (rxn05192)
- H+ [outside] + crotonobetaine [outside] <=> H+ [inside] + crotonobetaine [inside] (rxn08270)
Consumed in:
- crotonobetaine + Carnitinyl-CoA => Carnitine + crotonobetainyl-CoA (rxn08257)
- ATP + CoA + crotonobetaine => ADP + Phosphate + crotonobetainyl-CoA (rxn08269)